Kinetic measurements of one enzymatic reaction
Enterococcus faecium: D-alanine---D-alanine ligase (EC 6.3.2.4), vanA (P25051). Source: Molecular basis for vancomycin resistance in Enterococcus faecium BM4147: biosynthesis of a depsipeptide peptidoglycan precursor by vancomycin resistance proteins VanH and VanA (PMID 1931965).
  - forward direction; recombinant; pH 8.6, 25 °C; concentration(ATP) 0.006 M, concentration(unknown compound) 0.128 mg/ml, Km(2-Hydroxyvalerate) 0.0032 M, concentration(2-Hydroxyvalerate) 0.0001 to 0.08 M, concentration(D-Alanine) 0.0002 M
  - forward direction; recombinant; pH 8.6; kcat 2.6 s^-1, concentration(D-Alanine) 0.01 M, concentration(2-Hydroxyvalerate) 0.05 M

Reaction: ATP + D-Alanine + 2-Hydroxyvalerate <-> ADP + Phosphate + D-Alanyl-D-2-hydroxyvalerate (SABIO-RK)